Relations between molecules in a Homo sapiens pathway from HumanCyc.
The pairs below are inferred automatically from reactions and complexes. Any citations are for those, not for the pair itself.

- S-butyl-DL-homocysteine (S,R)-sulfoximine affects GCLC [PMID 9675072, 16608839, 17724089, 18556457]; GCLM [PMID 9675072, 16608839, 17724089].
- Each of glutathionate(1-), cystamine affects GCLC, GCLM [PMID 9675072, 16608839].
- CNDP2 catalyses a step that precedes the step catalysed by GCLC, GCLM [PMID 7826375, 9675072, 10515893, 10733484, 12473676, 12663448 and 1 more]; GSS [PMID 447639, 964683, 4074331, 4919261, 6993048, 7646467 and 5 more].
- Each of GCLC, GCLM catalyses a step that precedes the step catalysed by GSS [PMID 447639, 7646467, 7826375, 8896573, 9675072, 10369661 and 1 more].
- GGCT catalyses a step that precedes the step catalysed by OPLAH [PMID 2570694, 9516961, 9751079, 17932939, 18515354, 21651516 and 1 more].
- GGT5 catalyses a step that precedes the step catalysed by CNDP2 [PMID 9080, 19463, 1676842, 2573352, 8813074, 12473676 and 5 more]; GCLC, GCLM [PMID 9080, 19463, 2573352, 7826375, 8813074, 9675072 and 9 more]; GGCT [PMID 1676842, 2753893, 18515354].
- Each of GGT6, GGT7 catalyses a step that precedes the step catalysed by CNDP2 [PMID 9080, 19463, 2573352, 8813074, 12473676, 17924658 and 4 more]; GGCT [PMID 18357469, 18515354].
- GSS catalyses a step that precedes the step catalysed by GGT5 [PMID 1676842, 7646467]; GGT6, GGT7 [PMID 7646467, 18357469].
- OPLAH catalyses a step that precedes the step catalysed by GCLC, GCLM [PMID 7826375, 9516961, 9675072, 9751079, 10515893, 10733484 and 3 more].
- L-glutamate(1-) is consumed under control of GCLC, GCLM [PMID 7826375, 9675072, 10515893, 10733484, 12663448, 16608839].
- L-cysteine zwitterion is consumed under control of GCLC, GCLM [PMID 7826375, 9675072, 10515893, 10733484, 12663448].
- glycine zwitterion is consumed under control of GSS [PMID 447639, 7646467, 8896573, 10369661].
- glutathionate(1-) is consumed under control of GGT5 [PMID 1676842]; GGT6, GGT7 [PMID 18357469].
- L-gamma-glutamyl-L-cysteinate(1-) is consumed under control of GSS [PMID 7646467, 8896573, 10369661].
- 5-oxo-L-prolinate is consumed under control of OPLAH [PMID 9516961, 21651516, 23430506].
- L-cysteinylglycine zwitterion is consumed under control of CNDP2 [PMID 12473676, 19346245].
- L-gamma-glutamyl-L-amino acid(1-) is consumed under control of GGCT [PMID 18515354].
- proteinogenic amino acid is consumed under control of GGT5 [PMID 1676842, 2753893]; GGT6, GGT7 [PMID 18357469].
- Each of L-glutamate(1-), L-cysteine zwitterion is used to produce L-gamma-glutamyl-L-cysteinate(1-) [PMID 7826375, 9675072].
- Each of glycine zwitterion, L-gamma-glutamyl-L-cysteinate(1-) is used to produce glutathionate(1-) [PMID 7646467, 10369661].
- glutathionate(1-) is used to produce L-cysteinylglycine zwitterion [PMID 19109178, 25931127]; L-gamma-glutamyl-L-amino acid(1-).
- 5-oxo-L-prolinate is used to produce L-glutamate(1-) [PMID 9516961].
- L-cysteinylglycine zwitterion is used to produce L-cysteine zwitterion, glycine zwitterion [PMID 12473676].
- L-gamma-glutamyl-L-amino acid(1-) is used to produce 5-oxo-L-prolinate, L-alpha-amino acid.
- proteinogenic amino acid is used to produce L-cysteinylglycine zwitterion, L-gamma-glutamyl-L-amino acid(1-).
- CNDP2 controls production of L-cysteine zwitterion, glycine zwitterion [PMID 12473676, 19346245].
- Each of GCLC, GCLM controls production of L-gamma-glutamyl-L-cysteinate(1-) [PMID 7826375, 9675072].
- GGCT controls production of L-alpha-amino acid [PMID 18515354]; 5-oxo-L-prolinate [PMID 17932939, 18515354].
- GGT5 controls production of L-cysteinylglycine zwitterion [PMID 9080, 19463, 1676842, 2573352, 8813074, 17924658 and 3 more]; L-gamma-glutamyl-L-amino acid(1-) [PMID 1676842, 2753893].
- Each of GGT6, GGT7 controls production of L-cysteinylglycine zwitterion [PMID 9080, 19463, 2573352, 8813074, 17924658, 18357469 and 2 more]; L-gamma-glutamyl-L-amino acid(1-) [PMID 18357469].
- GSS controls production of glutathionate(1-) [PMID 7646467, 10369661].
- OPLAH controls production of L-glutamate(1-) [PMID 9516961, 9751079, 21651516].
- L-glutamate(1-) reacts with L-cysteine zwitterion [PMID 7826375, 9675072, 10515893, 10733484, 12663448].
- glycine zwitterion reacts with L-gamma-glutamyl-L-cysteinate(1-) [PMID 7646467, 8896573, 10369661].
- glutathionate(1-) reacts with proteinogenic amino acid.
- Found in complexes with one another: GCLC, GCLM [PMID 9675072, 9841880, 14681455, 21657237].

Genes (9): CNDP2, GCLC, GCLM, GGCT, GGT5, GGT6, GGT7, GSS, OPLAH
Small molecules (12): 5-oxo-L-prolinate; L-alpha-amino acid; L-cysteine zwitterion; L-cysteinylglycine zwitterion; L-gamma-glutamyl-L-amino acid(1-); L-gamma-glutamyl-L-cysteinate(1-); L-glutamate(1-); S-butyl-DL-homocysteine (S,R)-sulfoximine; cystamine; glutathionate(1-); glycine zwitterion; proteinogenic amino acid

Pathway: gamma-glutamyl cycle